# RhaR - Rhodobacterales

Organism: Rhodobacterales
Source: RegPrecise 3
Regulator type: Transcription factor
Regulation mode: repressor
Genomes: Oceanicola granulosus HTCC2516 (9 genes); Rhodobacterales bacterium HTCC2654 (10 genes)
Most common sites: TCAATCA-(3)-TCGATCA, TCGATCA-(3)-TCAATCA, TCGAGCG-(3)-TCGCTCA, TCAATCA-(3)-TCGCTCA, ATGATTG-(3)-ATGATCG, ATGATCG-(3)-ATGATTG

Regulated gene orthologs, most conserved first:
- rhaEW (Rhamnulose-1-phosphate aldolase (EC 4.1.2.19) / Lactaldehyde dehydrogenase (EC 1.2.1.22)): 2 of 2 genomes (OG2516_12151, RB2654_09469)
- rhaI (L-rhamnose isomerase (EC 5.3.1.14)): 2 of 2 genomes (OG2516_12146, RB2654_09479)
- rhaR (Predicted transcriptional regulator for rhamnose utilization, DeoR familyprotein): 2 of 2 genomes (OG2516_12156, RB2654_09464)
- rhaF (L-rhamnose ABC transporter, periplasmic rhamnose-binding protein): 2 of 2 genomes (OG2516_12161, RB2654_09459)
- rhaG (L-rhamnose ABC transporter, duplicated ATP-binding component): 2 of 2 genomes (OG2516_12166, RB2654_09454)
- rhaH (L-rhamnose ABC transporter, permease component 1): 2 of 2 genomes (OG2516_12171, RB2654_09449)
- rhaJ (L-rhamnose ABC transporter, permease component 2): 2 of 2 genomes (OG2516_12176, RB2654_09444)
- rhaM (L-rhamnose mutarotase): 2 of 2 genomes (OG2516_12181, RB2654_09439)
- rhaK (putative rhamnulokinase): 2 of 2 genomes (OG2516_12186, RB2654_09434)
- lldD (putative L-lactate dehydrogenase): 1 of 2 genomes (RB2654_09474)

Biological process: Rhamnose utilization
Effector: Rhamnose
Regulator family: DeoR
